Inhibition, Cytochrome P450 enzyme (CYP17A1) activity leads to Reduction, androstenedione
Key event relationship 1879, AOP-Wiki
Upstream event: Inhibition, Cytochrome P450 enzyme (CYP17A1) activity
Downstream event: Reduction, androstenedione

Taxa (evidence): mammals (high)
Life stages: All life stages (high)
Sex: Mixed (high)

Part of:
- Inhibition of 17α-hydrolase/C 10,20-lyase (Cyp17A1) activity leads to birth reproductive defects (cryptorchidism) in male (mammals) (AOP 288)

Description:
This key event relationship (KER) links inhibition of CYP17A1 activity to decreased androstenedione levels.
CYP17A1 plays a dual role in androstenedione synthesis, as is performs both a 17α-hydroxylation and 17,20-lyase transformation. This leads to the transformation of progesterone to 17-OH-progesterone and 17-OH-progesterone to androstenedione, respectively (Burris-Hiday & Scott, 2021; Miller & Auchus, 2011, 2019; Peng et al., 2019; Wróbel et al., 2023). If either of these reactions are inhibited, it can lead to decreased androstenedione levels.

Evidence collection:
The KER describes a generally recognized and understood process, i.e. canonical knowledge. The aim of the literature search was therefore to identify review articles and book chapters that summarise the canonical knowledge. PubMed was searched using key words related to steroidogenesis. The search was restricted to reviews from the last 10 years.

Biological plausibility:
The biological plausibility of this KER is considered high.
The CYP17A1 enzyme facilitates two reactions in the process of androstenedione synthesis. A 17α-hydroxylase reaction that converts progesterone to 17-OH-progesterone and a 17,20-lyase reaction that converts 17-OH-progesterone to androstenedione. The 17α-hydroxylase reactions take place at the C17 of progesterone, whereas the lyase reaction leads to a breakage between the C17 and C20 of 17-OH-progesterone. Both reactions are dependent on the cofactor P450 oxidoreductase, where the lyase reaction is also dependent on the cofactor cytochrome B5 (Burris-Hiday & Scott, 2021; Miller & Auchus, 2011, 2019; Peng et al., 2019; Wróbel et al., 2023).
CYP17A1 is expressed in the testis, ovary, adrenal, but also in the placenta, heart, adipose, liver, brain, and kidney tissue depending on species (Zirkin & Papadopoulos, 2018). Specifically, CYP17A1 is expressed in the testicular Leydig cells, in the ovarian Theca cells and in the zona reticularis and zona fasciculate of the adrenal gland (Chatuphonprasert et al., 2018; Odermatt et al., 2016; Peng et al., 2019; Petrunak et al., 2014; Storbeck et al., 2011; Wróbel et al., 2023).
The lyase reaction leading to androstenedione from 17-OH-progesterone is dominant in rodents compared to humans and primates (Lawrence et al., 2022; Miller & Auchus, 2011).

Empirical evidence:
Using MA-10 CYP17 knock down cells, Liu Y., Yao ZX., and Papadopoulos V. showed that cells without CYP17 enzyme tend to synthesize less progesterone than MA-10 wild type cells. For this particular study, endogenous cholesterol synthesis was blocked using 3-hydroxy-3-methylglutaryl-coenzyme A (HMG-CoA) reductase inhibitor lovastatin. Cells were incubated with a radioactive cholesterol precursor to allow steroidogenesis monitoring. Newly-synthesized steroids were then collected, separated and identified using HPLC. After quantification by liquid scintillation spectrometry, results indicated that the MA-10CYP17KD cells synthesize much less progesterone than wild type cells. These results enable to highlight the important factor of CYP17a1 in 17-OH-progesterone conversion in androstenedione.

Uncertainties and inconsistencies:
The mentioned study is based on MA-10 mouse tumor Leydig cells. Even though mouse is the preferred animal model for reproductive studies, a human-cell based study would be stronger.

Taxonomic applicability:
This KE is applicable for both sexes, across developmental stages into adulthood, and across mammalian taxa.

References:
Burris-Hiday, S. D., & Scott, E. E. (2021). Steroidogenic cytochrome P450 17A1 structure and function. Molecular and Cellular Endocrinology, 528. https://doi.org/10.1016/j.mce.2021.111261
Chatuphonprasert, W., Jarukamjorn, K., & Ellinger, I. (2018). Physiology and pathophysiology of steroid biosynthesis, transport and metabolism in the human placenta. In Frontiers in Pharmacology (Vol. 9, Issue SEP). Frontiers Media S.A. https://doi.org/10.3389/fphar.2018.01027
Lawrence, B. M., O’Donnell, L., Smith, L. B., & Rebourcet, D. (2022). New Insights into Testosterone Biosynthesis: Novel Observations from HSD17B3 Deficient Mice. In International Journal of Molecular Sciences (Vol. 23, Issue 24). MDPI. https://doi.org/10.3390/ijms232415555 Miller, W. L., & Auchus, R. J. (2011). The molecular biology, biochemistry, and physiology of human steroidogenesis and its disorders. Endocrine Reviews, 32(1), 81–151. https://doi.org/10.1210/er.2010-0013
Miller, W. L., & Auchus, R. J. (2019). The “backdoor pathway” of androgen synthesis in human male sexual development. PLoS Biology, 17(4). https://doi.org/10.1371/journal.pbio.3000198
Odermatt, A., Strajhar, P., & Engeli, R. T. (2016). Disruption of steroidogenesis: Cell models for mechanistic investigations and as screening tools. In Journal of Steroid Biochemistry and Molecular Biology (Vol. 158, pp. 9–21). Elsevier Ltd. https://doi.org/10.1016/j.jsbmb.2016.01.009
Peng, Z., Xueb, G., Chen, W., & Xia, S. (2019). Environmental inhibitors of the expression of cytochrome P450 17A1 in mammals. In Environmental Toxicology and Pharmacology (Vol. 69, pp. 16–25). Elsevier B.V. https://doi.org/10.1016/j.etap.2019.02.007
Petrunak, E. M., DeVore, N. M., Porubsky, P. R., & Scott, E. E. (2014). Structures of human steroidogenic cytochrome P450 17A1 with substrates. Journal of Biological Chemistry, 289(47), 32952–32964. https://doi.org/10.1074/jbc.M114.610998
Storbeck, K. H., Swart, P., Africander, D., Conradie, R., Louw, R., & Swart, A. C. (2011). 16α-Hydroxyprogesterone: Origin, biosynthesis and receptor interaction. In Molecular and Cellular Endocrinology (Vol. 336, Issues 1–2, pp. 92–101). https://doi.org/10.1016/j.mce.2010.11.016
Wróbel, T. M., Jørgensen, F. S., Pandey, A. V., Grudzińska, A., Sharma, K., Yakubu, J., & Björkling, F. (2023). Non-steroidal CYP17A1 Inhibitors: Discovery and Assessment. In Journal of Medicinal Chemistry (Vol. 66, Issue 10, pp. 6542–6566). American Chemical Society. https://doi.org/10.1021/acs.jmedchem.3c00442
Zirkin, B. R., & Papadopoulos, V. (2018). Leydig cells: Formation, function, and regulation. In Biology of Reproduction (Vol. 99, Issue 1, pp. 101–111). Oxford University Press. https://doi.org/10.1093/biolre/ioy059